bergamotene biosynthesis II

Organisms with evidence: Betula, Betula pubescens, Solanum habrochaites
Source: MetaCyc

Identifier: PWY-6244
Pathway class: Bergamotene Biosynthesis
Expected taxonomic range: Viridiplantae
Expected taxonomic range: Viridiplantae
References: PMID 12371819, 19155349, 11090225

Summary:
Bergamotenes are sesquiterpenoids that are components of volatile oils from a number of plants. They function as insect repellents in some plants, although they may also function as attractants for certain organisms. There are several isomers of bergamotene, including (-)-endo-α-bergamotene, (+)-endo-β-bergamotene, (-)-exo-α-bergamotene and (+)-exo-β-bergamotene.

(-)-exo-α-bergamotene and (+)-exo-β-bergamotene have been identified as the active compounds of the sex attractant of male Melittobia digitata wasps [PMID 12371819].

In members of Solanaceae bergamotenes play a role in defense against insects [PMID 19155349]. The domesticated Solanum lycopersicum plant does not produce bergamotenes, but its wild relative Solanum habrochaites does [PMID 11090225]. Many plants have lost some of their inherent survival traits during domestication.

This pathway depicts the steps of bergamotene biosynthesis in the wild tomato Solanum habrochaites. The enzyme santalene and bergamontene synthase, which is encoded by the SBS gene, acts specifically on (2Z,6Z)-farnesyl diphosphate to produce three major terpenes (-)-endo-α-bergamotene, (+)-endo-β-bergamotene and (+)-α-santalene [PMID 19155349].

These three compounds, along with their epoxy derivatives, have also been isolated from Birch bark Betula pubescens [Abyshev07].

Reactions in order:
1. prenyl diphosphate + 2 isopentenyl diphosphate => 2 diphosphate + (2Z,6Z)-farnesyl diphosphate (EC 2.5.1.92; RXN-10481)
   enzyme: 2-cis,6-cis-farnesyl pyrophosphate synthase [Solanum habrochaites], encoded by zFPS (B8XA40)
2. (2Z,6Z)-farnesyl diphosphate => (-)-endo-α-bergamotene + diphosphate (EC 4.2.3.54; RXN-10482)
   enzyme: endo-α-bergamontene synthase [Solanum habrochaites], encoded by SBS (B8XA41)
3. (2Z,6Z)-farnesyl diphosphate => (+)-endo-β-bergamotene + diphosphate (EC 4.2.3.53; RXN-10483)
   enzyme: endo-β-bergamontene synthase [Solanum habrochaites], encoded by SBS (B8XA41)
   follows step 1

Genes (2): zFPS, SBS
